Eps8: innate immunity interactions
Curated in InnateDB. Organism: Mus musculus.

- Complex of 3 interactors (physical association). anti bait coimmunoprecipitation, macrophage, ascites, PMID 22493489
- Ptk2 interacts with Eps8 (physical association). anti bait coimmunoprecipitation, macrophage, ascites, PMID 22493489